5-hydroxytryptamine transporter (5-HTT) inhibition leading to population increase
Adverse outcome pathway 195, AOP-Wiki. Short name: 5-HTT leading to population increase

Abstract:
Increased serotonergic activity resulting from the inhibition of the 5-hydroxytryptamin transporter (5-HTT; SERT; serotonin reuptake transporter) may result in increased population levels of certain mollusks, specifically invasive mussels. Gamete maturation and release are under serotonergic control and several mussel species have been reported to release viable gametes (both sperm and oocytes)upon exposure to serotonin or 5-HTT inhibitors, which increase serotonergic signalling. Given the critically low population levels of many Unionid species and the difficulty in managing several invasive (Dreissenid; e.g., zebra mussel) species, increased reproductive success of these invasive species may result in adverse outcomes at an ecosystem level.

Events in order:
1. Molecular initiating event: Inhibition, 5-hydroxytryptamine transporter (5-HTT; SERT) [molecular level]
2. Key event: Increased, serotonin (5-HT) [cellular level]
3. Key event: Increased, oocyte maturation [organ level]
4. Key event: Increased, valve movement [tissue level]
5. Key event: Increase, cilia movement [tissue level]
6. Key event: induced spawning [individual level]
7. Key event: Increased, Reproductive Success [individual level]
8. Adverse outcome: Increased, Population [population level]

Causal links:
- Inhibition, 5-hydroxytryptamine transporter (5-HTT; SERT) leads to Increased, serotonin (5-HT) (adjacent)
- Increased, serotonin (5-HT) leads to Increased, oocyte maturation (adjacent)
- Increased, serotonin (5-HT) leads to Increased, valve movement (adjacent)
- Increased, serotonin (5-HT) leads to Increase, cilia movement (adjacent)
- Increased, oocyte maturation leads to induced spawning (adjacent)
- Increased, valve movement leads to induced spawning (adjacent)
- Increase, cilia movement leads to induced spawning (adjacent)
- induced spawning leads to Increased, Reproductive Success (adjacent)
- Increased, Reproductive Success leads to Increased, Population (adjacent)
- Inhibition, 5-hydroxytryptamine transporter (5-HTT; SERT) leads to Increase, cilia movement (non-adjacent)
- Inhibition, 5-hydroxytryptamine transporter (5-HTT; SERT) leads to Increased, oocyte maturation (non-adjacent)

Prototypical stressors: Fluoxetine; Fluvoxamine (CAS 54739-18-3)

Taxa (evidence): Argopecten irradians (low), Mercenaria mercenaria (low), Arctica islandica (low), Spisula solidissima (low), Anodonta cygnea (low), Dreissena polymorpha (low)

Background:
This AOP was developed, initially, as a case study in developing an AOP for species with known or suscpected chemical exposures, in "Practical approaches to adverse outcome pathway (AOP) development and weight of evidence evaluation as illustrated by ecotoxicological case studies" by Fay et al. 2017.

Overall assessment:
This aop should be considered highly putative. SSRI effects in mussels have been fairly well documented as a method to increase reproduction in aquaculture settings, but the implications on natural population and potential ecosystem effects are unknown.

Domain of applicability:
Bivalve populations which employ a broadcast spawning strategy for reproduction appear to be susceptible, including several 'invasive' species: zebra mussels, dark false mussels, and mediterranean mussels. Several species of clams and scallops also release viable gametes upon exposure to serotonin reuptake inhibitors or serotonin.

Weight of evidence:
Biological plausibility: Biological plausibility refers to the structural or funtional relationships between the key events based on our understanding of 'normal biology'. Nerves immunoreactive to serotonin have been identified in the CNS and gonads of scallops and clams (e.g., Natsutani and Nomura, 1986; Masseau et al., 2002; Siniscalchi et al., 2004). Serotonin-reactive sites are also present on the surfaces of bivalve oocytes and serotonin controls germinal vesicle breakdown and, in at least some species, the progression from prophase to metaphase I (Hirai et al., 1994; Fong et al., 1994; Alvarado-Alvarez et al.,1996). Thus, the link between antagonising the serotonin reuptake transporter, which results in longer residence time of serotonin in synaptic junctions and increased serotonerigic signalling, and increased spawning and reproductive success is highly plausible.
Dose-response concordance: While there are abundant studies in many species of bivalves indicating exposure to various serotonin reuptake inhibitors or to serotonin results in spawning in both males and females, there are not many direct comparisons available of the concentrations required to trigger upstream events vs concentrations required to trigger downstream events.

Quantitative considerations:
Exposure effects are not only concentration-dependent, but also season-dependent (see Ram et al., 1993). Spawning in males appears to be more sensitive to increased serotonin than in females, at least in fingernail clams, surf clams, dark false mussels and zebra mussles (see table and references).

Potential applications:
The reproductive sensitivity of many bivalves has been well-sutdied. For commercially-important species, some aquaculture facilities employ fluoxetine or other SSRIs to promote reproduction. Potential future applications of this AOP may involve pharmacological control of invasive species.